Simplified scheme of primary metabolite synthesis
Pleiotropic effect of chromosome 5A and the mvp mutation on the metabolite profile during cold acclimation and the vegetative/generative transition in wheat. Zsófia Juhász, et al. BMC Plant Biol. 2015;15:57. PMC4349458, F3

Simplified scheme of primary metabolite synthesis. The black letters depict the compounds that were detected, while grey letters depict the compounds that were not detected in the pathway.
